# Corynantheal <=> Cinchoninone
KEGG reaction R08491

[Equation]
Corynantheal <=> Cinchoninone

[Compounds]
Cinchoninone (C16726, C19H20N2O)
Corynantheal (C16735, C19H22N2O)

[Substrate-product pairs]
Cinchoninone / Corynantheal (RC02291)

[Pathways]
Biosynthesis of various alkaloids (map00996)

[Comment]
unclear reaction
multi-step reaction
